EC 3.9.1.1: phosphoamidase

Reaction catalysed:
- N-phosphocreatine + H2O = creatine + phosphate
Comments:
- Also acts on N-phospho-arginine and other phosphoamides.
- Possibly identical with EC 3.1.3.9 or EC 3.1.3.16.
Class: Hydrolases (EC 3.-.-.-) > Acting on phosphorus-nitrogen bonds (EC 3.9.-.-) > Acting on phosphorus-nitrogen bonds (EC 3.9.1.-)
Rhea reactions: N-phosphocreatine + H2O = creatine + phosphate (RHEA:12977)
Cofactors recorded on its proteins: Mg(2+) (5), Zn(2+) (5), Ca(2+) (5)

Swiss-Prot proteins (5 in 5 organisms):
- Bos taurus (Bovine): ALPL (P09487)
- Felis catus (Cat) (Felis silvestris catus): ALPL (Q29486)
- Homo sapiens (Human): ALPL (P05186)
- Mus musculus (Mouse): Alpl (P09242)
- Rattus norvegicus (Rat): Alpl (P08289)
